Candidate Homo sapiens genes, from OCR of the figure and alias matching: C1S, C3, C2, MASP2, C5, C6, C7

Caption: Drugs treat IgAN through regulation of complement activation. Complement activation through any of the three pathways ends up in activation of the terminal pathway, followed by cleavage of C5 by a C5 convertase, thereby leading to the release of C5a and formation of a membrane attack complex C5b-9. Circulating and mesangial polymeric IgA1 may activate both the alternative and lectin pathway systemically or locally in the glomeruli, resulting in deposition of complement fragments and glomerular inflammation in IgAN. C5a is an anaphylatoxin, which can induce an exaggerated inflammatory response through interaction with C5aR. In addition, C5b-9 deposition may stimulate inflammatory cytokines production by mesangial cells. Therefore, drugs targeting the alternative pathway Factor B and C3 such as LNP023, IONIS-FB-LRx, APL2, and the lectin pathway MASP2 such as OMS721, and the terminal pathway C5 and C5aR such as ALN-CC5, Eculizumab, Ravulizumab, Avacopan may be beneficial to IgAN through suppression of complement-dependent inflammation.
Paper: An Update on Targeted Treatment of IgA Nephropathy: An Autoimmune Perspective. Xin Huang, et al. Front Pharmacol. 2021;12:715253. PMC8419281, F2
Pathway figure: An Update on Targeted Treatment of IgA Nephropathy: An Autoimmune Perspective
